Reaction: GDP + III3Fuc-nLc6Cer = GDP-L-fucose + I-antigen
Not balanced or not checked.
Compounds:
- GDP (MNXM1103285; chebi:58189), C10H12N5O11P2, charge -3, SMILES NC1=NC2=C(N=CN2[C@@H]2O[C@H](COP(=O)([O-])OP(=O)([O-])[O-])[C@@H](O)[C@H]2O)C(=O)N1
- III3Fuc-nLc6Cer (MNXM8728; biggM:fuc13galacglcgal14acglcgalgluside_hs)
- GDP-L-fucose (MNXM1364175; chebi:17009), C16H25N5O15P2, charge 0, SMILES C[C@@H]1OC(OP(=O)(O)OP(=O)(O)OC[C@H]2O[C@@H](N3C=NC4=C3N=C(N)NC4=O)[C@H](O)[C@@H]2O)[C@@H](O)[C@H](O)[C@@H]1O
- I-antigen (MNXM5179; biggM:galacglcgal14acglcgalgluside_hs), C73H125N4O43*, charge 0, SMILES [*]C(=O)N[C@@H](CO[C@@H]1O[C@H](CO)[C@@H](O[C@@H]2O[C@H](CO)[C@H](O)[C@H](O[C@@H]3O[C@H](CO)[C@@H](O[C@@H]4O[C@H](CO[C@@H]5O[C@H](CO)[C@@H](O[C@@H]6O[C@H](CO)[C@H](O)[C@H](O)[C@H]6O)[C@H](O)[C@H]5NC(C)=O)[C@H](O)[C@H](O[C@@H]5O[C@H](CO)[C@@H](O[C@@H]6O[C@H](CO)[C@H](O)[C@H](O)[C@H]6O)[C@H](O)[C@H]5NC(C)=O)[C@H]4O)[C@H](O)[C@H]3NC(C)=O)[C@H]2O)[C@H](O)[C@H]1O)[C@H](O)/C=C/CCCCCCCCCCCCC

The same reaction in each source database:
- BiGG: GDP C10H12N5O11P2 + H+ + III3Fuc-nLc6Cer = I-antigen + GDP-L-fucose
- BiGG: GDP C10H12N5O11P2 + H+ + III3Fuc-nLc6Cer = GDP-L-fucose + I-antigen

Names: Alpha-(1,3)-fucosyltransferase; 4-Galactosyl-N-Acetylglucosaminide 3-Alpha-L-Fucosyltransferase

Source identifiers: BiGG FUT98g, BiGG HMR_0911
MetaNetX MNXR99761
